hsa-miR-195-5p
Homo sapiens, miRTarBase

Content: experimentally tested microRNA to target interactions; genes are those of the organism named

Repressed targets with strong evidence (50):
- SNHG1 (small nucleolar RNA host gene 1): Luciferase reporter assay, Western blotting, qRT-PCR (site acCAGUGAUGAAUUGCUGCUC); PMID 34712495
- INSR (insulin receptor): Luciferase reporter assay, qRT-PCR, Western blot (site ACCAAUAGC----UGCUGCUU, GAUACAUUUCAUCUGCUGCUG); PMID 25240198
- RUNX2 (RUNX family transcription factor 2): Luciferase reporter assay, Northern blot, qRT-PCR, Western blot (site UCCAUUUUCUUAUUGCGCUGCUA); Luciferase reporter assay, Northern blot, qRT-PCR, Western blot; PMID 21350001, 31956957
- SMAD7 (SMAD family member 7): Luciferase reporter assay (site GCUGCUA, UACGGAUA); Luciferase reporter assay, qRT-PCR, Western blot (site UGCUGCUA); PMID 26837421, 27574009
- CDK8 (cyclin dependent kinase 8): Luciferase reporter assay, qRT-PCR, Western blot; PMID 27347317
- GPER1 (G protein-coupled estrogen receptor 1): Luciferase reporter assay, Western blotting, qRT-PCR (site gagaaggaaaacaUGCUGCUc); PMID 31545414
- CTBP1-AS (CTBP1 antisense RNA): Luciferase reporter assay, qRT-PCR, Western blotting (site GAGCCCTGATTTACCGTCCG); PMID 32626936
- RAF1 (Raf-1 proto-oncogene, serine/threonine kinase): Luciferase reporter assay, Northern blot, qRT-PCR, Western blot (site UGUUUUCAGAGAAGCUGCUG); Flow, Immunofluorescence, qRT-PCR, Western blot (site ACACAUGUUUUCAGAGAAGCUGCUG); PMID 21350001, 23760062
- WNT7A (Wnt family member 7A): Luciferase reporter assay, Western blot (site CUGUUCCACACCCAAUGCUGCUC); PMID 24520312
- HMGA1 (high mobility group AT-hook 1): Luciferase reporter assay, Western blot (site UGCUGCU, ACGACGA); PMID 27175617
- CCL4 (C-C motif chemokine ligand 4): ELISA, Immunoprecipitaion, qRT-PCR, Western blot (site GUCACUGUUUCUCUGCUGUUG); PMID 20952681
- SGK1 (serum/glucocorticoid regulated kinase 1): Luciferase reporter assay, Western blotting, Microarray, Immunofluorescence, ChIP-seq, qRT-PCR (site GAAGCATTGCTGCTACAA); PMID 31729781
- FASN (fatty acid synthase): Luciferase reporter assay, qRT-PCR, Western blot; PMID 23162665
- DICER1 (dicer 1, ribonuclease III): qRT-PCR, Western blot (site U AUGAACGCUU UUG UGCUGCUG, AA UGUGGU UU G GCC UUGCUGCUU); PMID 23671264
- CBX4 (chromobox 4): qRT-PCR, Luciferase reporter assay, Western blot; PMID 25607636
- FGF2 (fibroblast growth factor 2): Luciferase reporter assay, qRT-PCR, Western blot (site uaaAAUAUUUUGCUGCUA); ELISA, Luciferase reporter assay (site UAAAAUAUUU---UGCUGCUA, AAGAAUCUUACAGAUGCUGCUA); PAR-CLIP, luciferasereporterassay, westernblotting, qrt-pcr; PMID 28500362, 26823724, 33953601
- TAB3 (TGF-beta activated kinase 1 (MAP3K7) binding protein 3): Luciferase reporter assay (site aagggtatttgtaattgctgctt, aagggtatttgtaattcgacctt); PMID 23487264
- RET (ret proto-oncogene): Flow, Luciferase reporter assay; PMID 23022987
- SLC2A3 (solute carrier family 2 member 3): Luciferase reporter assay, Western blot (site CAGGACGCUUCUGAAUGCUGCUA); PMID 22265971
- BIRC5 (baculoviral IAP repeat containing 5): Luciferase reporter assay, qRT-PCR (site UGCCUGUGCAGCGGGUGCUGCUG); PMID 24520312
- CDK4 (cyclin dependent kinase 4): Luciferase reporter assay (site ACAGAGATTACTTTGCTGCCT, ACAGAGATTACAAACGACGCT); Luciferase reporter assay, Western blot; PMID 22289176, 23544130
- ATG14 (autophagy related 14): Immunofluorescence, Luciferase reporter assay, qRT-PCR; PMID 23361941
- NKD1 (NKD inhibitor of Wnt signaling pathway 1): Luciferase reporter assay, qRT-PCR, Western blot (site CCGAGAAGAUAAAACAGCUGCUAC, UAUAAAGACAGGATCCAC); PMID 28032380
- VEGFA (vascular endothelial growth factor A): ELISA, Luciferase reporter assay (site GCCATTTTATTTTTCTTGCTGCTA); Luciferase reporter assay; ELISA, Luciferase reporter assay (site UUUUAUUUUUCU-UGCUGCUA, UUUUAUUUUUCU-ACGACGAA); Luciferase reporter assay, Western blotting, qRT-PCR (site uuuuAUUUUUCU--UGCUGCUA); PMID 18320040, 23468064, 26823724, 34712495
- CDC25A (cell division cycle 25A): Luciferase reporter assay, Western blot; PMID 23544130
- CCNE1 (cyclin E1): Luciferase reporter assay; Luciferase reporter assay, Western blot; Luciferase reporter assay, HITS-CLIP, PAR-CLIP, Western blot, qrt-pcr; PMID 23383003, 23544130, 31656079
- CDC42 (cell division cycle 42): Luciferase reporter assay (site attggaattgttgaagctgctc, GTTGAACGACGACCCTGGTTC); Luciferase reporter assay, qRT-PCR, Western blot (site UCUCCUUCCCUUCUUUGCUGCUG); PMID 22802111, 24025765
- BLTP2 (bridge-like lipid transfer protein family member 2): Luciferase reporter assay, Western blot; PMID 26338045
- CDK6 (cyclin dependent kinase 6): Reporter assay;Western blot;qRT-PCR;Other; Luciferase reporter assay, qRT-PCR, Western blot; PMID 19441017, 23333942
- E2F3 (E2F transcription factor 3): Immunohistochemistry, Luciferase reporter assay, Northern blot, qRT-PCR, Western blot, Reporter assay;Western blot;qRT-PCR;Other (site AUCGUCGUUGAGUUACCAUGG, CGAAGUUGUGAGUUACCAUGG); Luciferase reporter assay, Western blot (site cugguaccauugaguugcugcua); PMID 19441017, 22217655
- CHEK1 (checkpoint kinase 1): Immunohistochemistry, Luciferase reporter assay, qRT-PCR, Western blot (site 5'gugAAUAUAGUGCUGCUa3'); Luciferase reporter assay, Microarray, qRT-PCR, Western blot (site UGCUGCUA); PMID 26867682, 25840419
- BCL2 (BCL2 apoptosis regulator): Luciferase reporter assay, qRT-PCR, Western blot (site GAAUAUCCAAUCCUGUGCUGCUA); Immunohistochemistry, Luciferase reporter assay, qRT-PCR, Western blot (site UAGCAGCACAGAAAUAUUG); qRT-PCR, Western blot (site UGCUGCUA); Luciferase reporter assay, qRT-PCR, Western blot, Other, Immunohistochemistry, HITS-CLIP; PMID 20727858, 23451060, 26064276, 31807149
- RBM8A (RNA binding motif protein 8A): qRT-PCR, Western blot; PMID 23671264
- CCND3 (cyclin D3): Luciferase reporter assay, Western blot; PMID 22217655, 23544130
- RPS6KB1 (ribosomal protein S6 kinase B1): Immunocytochemistry, Luciferase reporter assay, qRT-PCR, Western blot (site auuuuuuuaaauagaugcugcuu, auuuuuuuaaauagaacgacgau); PMID 26080838
- CAB39 (calcium binding protein 39): Immunocytochemistry, In situ hybridization, Northern blot, qRT-PCR, Western blot; PMID 22844503
- BTRC (beta-transducin repeat containing E3 ubiquitin protein ligase): Luciferase reporter assay, Western blot; PMID 23544130
- YAP1 (Yes1 associated transcriptional regulator): Luciferase reporter assay, qRT-PCR, Western blot (site CUCUUCCUUGUCCAUUGCUGCUG, CUUCUCCUGGCAAAAGCUGCUAU); Luciferase reporter assay, Western blotting, qRT-PCR, In situ hybridization; Luciferase reporter assay, Western blotting, qRT-PCR, in vitro cullelar assays, RNA pull down assay (site UCCAUUGCUGCU); PMID 28356122, 32099397, 35819551
- ELN (elastin): Luciferase reporter assay, Western blot, qRT-PCR; PMID 25201911
- RAP2C (RAP2C, member of RAS oncogene family): HITS-CLIP, luciferasereporterassay, westernblotting, qrt-pcr; PMID 33302819
- CHUK (component of inhibitor of nuclear factor kappa B kinase complex): Luciferase reporter assay (site aatattcctttattttgctgctt, aatattcctttattttcgacctt); PMID 23487264
- BCL2L2 (BCL2 like 2): Luciferase reporter assay, Western blot (site UGCAUUAUGCACUUGCUGCUGCUG, AGAUUGCUGCUC); PMID 23526568
- WEE1 (WEE1 G2 checkpoint kinase): ELISA, GFP reporter assay, Luciferase reporter assay, Microarray, qRT-PCR, Western blot (site ACCACUGUGGUGGUGUGCUGCUU, AUUGCCUUGUGAAUUUGCUGCUA); Immunoblot, Immunohistochemistry, Luciferase reporter assay, qRT-PCR; ELISA, GFP reporter assay, Luciferase reporter assay, Microarray, qRT-PCR, Western blot, Other, PAR-CLIP, Immunoblot, Immunohistochemistry; Luciferase reporter assay, Western blotting, qRT-PCR, Immunohistochemistry (IHC), Immunofluorescence, Flow cytometry (site GGUGUGCUGC UUAUAGUUUG//AUUUGCUGCU AUUUUAGUUU); PMID 19823043, 22847610, 21288479, 37732296
- KDR (kinase insert domain receptor): Luciferase reporter assay, qRT-PCR, Western blot; PMID 27572273
- MYB (MYB proto-oncogene, transcription factor): Luciferase reporter assay, qRT-PCR, Western blot (site AUGAAAAACGUUUUUUGCUGCUA, CUUAGCCUGUAGACAUGCUGCUA); PMID 24486218
- BACE1 (beta-secretase 1): Luciferase reporter assay; PMID 23447608
- ARL2 (ARF like GTPase 2): Flow, Luciferase reporter assay, Microarray, qRT-PCR, Western blot (site CCCCAGC------CU--GCUGCUGCUACUGCUGCC, CUGCUGCCCGCUGCUGCUCUGUGGCC); PMID 23807224
- MBD1 (methyl-CpG binding domain protein 1): Luciferase reporter assay; PMID 23349673
- CCND1 (cyclin D1): Luciferase reporter assay, Western blot (site ccauuuucuuauugcgcugcuac, cucuuucacauuguuugcugcua); Luciferase reporter assay; Immunohistochemistry, Luciferase reporter assay, qRT-PCR, Western blot (site UAGCAGCACAGAAAUAUUG); Luciferase reporter assay, qRT-PCR, Western blot (site AGUGCGUGCUCCCGAUGCUGCUA, GAACUGUUUUGUAAGUGCUGCUA); Immunohistochemistry, Luciferase reporter assay, Microarray, qRT-PCR, Western blot (site UGCUGCU); Luciferase reporter assay, Western blot, Other, Immunohistochemistry, qRT-PCR, PAR-CLIP; PMID 22217655, 23383003, 23451060, 24402230, 25823925, 18701644, 19441017
- TBCCD1 (TBCC domain containing 1): Luciferase reporter assay, Western blot; PMID 22217655

Tested and not found to be a functional target (1):
- KRT7 (keratin 7): Immunoblot, qRT-PCR; PMID 19378336

Weak evidence from CLASH, PMID 23622248 (15):
- ABCB7 (ATP binding cassette subfamily B member 7)
- AGER (advanced glycosylation end-product specific receptor)
- AGO1 (argonaute RISC component 1)
- CAMKV (CaM kinase like vesicle associated)
- CAND1 (cullin associated and neddylation dissociated 1)
- COPB1 (coat protein complex I subunit beta 1)
- JAK2 (Janus kinase 2)
- LSM11 (LSM11, U7 small nuclear RNA associated)
- NOLC1 (nucleolar and coiled-body phosphoprotein 1)
- RPL10 (ribosomal protein L10)
- SH3BGRL2 (SH3 domain binding glutamate rich protein like 2)
- SPTBN1 (spectrin beta, non-erythrocytic 1)
- TMC6 (transmembrane channel like 6)
- TPI1 (triosephosphate isomerase 1)
- ZNF280C (zinc finger protein 280C)

Weak evidence from HITS-CLIP, PMID 19536157 (6):
- SYNRG (synergin gamma)
- RAB15 (RAB15, member RAS oncogene family)
- PPIP5K2 (diphosphoinositol pentakisphosphate kinase 2)
- ARHGAP32 (Rho GTPase activating protein 32)
- SLC35E2B (solute carrier family 35 member E2B)
- ADORA3 (adenosine A3 receptor)

Weak evidence from HITS-CLIP, PMID 22473208 (214):
ACOX1, ACTR2, AFF4, AKAP11, AMER1, ANKRD13B, AP3M1, ARCN1, ARHGAP12, ARHGDIA, ARIH1, ASH1L, ASXL1, ATG9A, ATP13A3, B4GALT1, BCL7A, BHLHE40, BSG, BTG2, C2orf42, CALU, CAMSAP1, CBFA2T3, CCNT2,
CDC27, CDC37L1, CDCA4, CDK17, CDKN1A, CDS2, CDV3, CHMP3, COP1, CPEB2, CPEB3, CPNE1, CREBRF, CREG1, CSDE1, CUL2, CYB561A3, CYLD, DCTN5, DDX3Y, DMTF1, DNAJC9, DPP8, E2F7, EDC3,
ENTPD1, ENTPD6, ENTPD7, ETFRF1, ETNK1, EZH1, FLOT2, FOXK1, FRYL, GABARAP, GANAB, GGA3, GNB1, GPATCH8, GRAMD2B, GSK3B, HAPSTR1, HMBOX1, HSPA1B, HYOU1, IER2, IFT74, ILRUN, IRAK1BP1, IRF4,
ITPR1, KATNAL1, KIF23, KIF3B, KIF5B, KLC2, KLHDC10, LITAF, LRIF1, LRPPRC, LRRC57, MAFK, MAPKAPK2, MCM3AP-AS1, MED11, MIB1, MIGA1, MINK1, MLLT6, MLXIP, MRPL40, MTMR4, MYO5A, N4BP1, NCOR2,
NOL4L, NOTCH2, NR2C2, NUCKS1, NUFIP2, NUP50, OGT, OTUB1, PAFAH1B1, PANK1, PCMT1, PDCD4, PDIK1L, PEX12, PEX13, PGD, PHC3, PIP4P1, PLAG1, PNISR, PNPO, POLE4, POU2AF1, PPIL1, PPP6C,
PRKCD, PRMT2IP, PRRC2C, PSAT1, PSKH1, PSMB5, PTPRJ, PURA, RAB11FIP2, RAB40B, RAD23B, RASSF5, RCOR1, RELT, REXO1, RHOV, RNF138, RNF38, RNH1, RNMT, RNPS1, RPL36, RPS5, RPS6KA3, SCAMP5,
SELENOI, SEPTIN2, SHOC2, SIK1, SIRT4, SLC25A12, SLC25A22, SLC25A29, SLC7A5, SLC9A1, SLC9A6, SMAD3, SMURF1, SNX11, SPRED1, SPTLC1, SRPK1, SRPRA, SRPRB, SSRP1, STX17, STXBP3, SUN1, SUPT16H, TADA2B,
TASP1, TBC1D14, TBC1D20, TBL1XR1, TBPL1, TCF3, TECPR2, TET3, TFB1M, TIMM13, TKTL1, TLE4, TLK1, TM9SF2, TMEM109, TMEM135, TMEM138, TMEM69, TNFSF9, TNRC6B, TRAM1, TUBB, U2SURP, UBE2Q1, UBE2Q2,
UBE3C, UBE4A, UBN2, USP3, USP31, VCL, VPS26C, VPS33B, WIPI2, XTBD1, ZBTB33, ZBTB5, ZNF622, ZNF91

Weak evidence from HITS-CLIP, PMID 23313552 (7):
- HNRNPA1L2 (heterogeneous nuclear ribonucleoprotein A1 like 2)
- SLCO3A1 (solute carrier organic anion transporter family member 3A1)
- MCFD2 (multiple coagulation factor deficiency 2, ER cargo receptor complex subunit)
- HNRNPA1 (heterogeneous nuclear ribonucleoprotein A1)
- PPP1R11 (protein phosphatase 1 regulatory inhibitor subunit 11)
- NEGR1 (neuronal growth regulator 1)
- OCRL (OCRL inositol polyphosphate-5-phosphatase)

Weak evidence from HITS-CLIP, PMID 23706177 (3):
- DCAF17 (DDB1 and CUL4 associated factor 17)
- GLP2R (glucagon like peptide 2 receptor)
- RS1 (retinoschisin 1)

Weak evidence from HITS-CLIP, PMID 23824327 (11):
- ANKMY1 (ankyrin repeat and MYND domain containing 1)
- ANKRD36 (ankyrin repeat domain 36)
- KLHL40 (kelch like family member 40)
- GPRC5A (G protein-coupled receptor class C group 5 member A)
- RNF41 (ring finger protein 41)
- BSPRY (B-box and SPRY domain containing)
- CUL3 (cullin 3)
- C3orf36 (chromosome 3 putative open reading frame 36)
- ADRA2B (adrenoceptor alpha 2B)
- EIF2B2 (eukaryotic translation initiation factor 2B subunit beta)
- TRAK1 (trafficking kinesin protein 1)

Weak evidence from HITS-CLIP, PMID 27418678 (1):
ZNF284

Weak evidence from Microarray, Northern blot, PMID 16331254 (3):
- BCL2L11 (BCL2 like 11)
- SKI (SKI proto-oncogene)
- MECP2 (methyl-CpG binding protein 2)

Weak evidence from Microarray, qRT-PCR, PMID 22815788 (7):
KIF21A, TRIP10, RASGEF1B, PHACTR2, ALOX12, CGNL1, TUFT1

Weak evidence from PAR-CLIP, HITS-CLIP, PMID 21572407 (4):
- SOWAHC (sosondowah ankyrin repeat domain family member C)
- KPNA3 (karyopherin subunit alpha 3)
- RNF149 (ring finger protein 149)
- UBR3 (ubiquitin protein ligase E3 component n-recognin 3)

Weak evidence from PAR-CLIP, PMID 20371350 (55):
- ACVR2A (activin A receptor type 2A)
- WNK3 (WNK lysine deficient protein kinase 3)
- PDIA6 (protein disulfide isomerase family A member 6)
- RASEF (RAS and EF-hand domain containing)
- LANCL1 (LanC like glutathione S-transferase 1)
- CLEC2D (C-type lectin domain family 2 member D)
- SETD1B (SET domain containing 1B, histone lysine methyltransferase)
- RAPH1 (Ras association (RalGDS/AF-6) and pleckstrin homology domains 1)
- STRADB (STE20 related adaptor beta)
- CCNT1 (cyclin T1)
- MSANTD4 (Myb/SANT DNA binding domain containing 4 with coiled-coils)
- DLGAP3 (DLG associated protein 3)
- CCDC88C (coiled-coil and HOOK domain protein 88C)
- MTFR1L (mitochondrial fission regulator 1 like)
- YWHAH (tyrosine 3-monooxygenase/tryptophan 5-monooxygenase activation protein eta)
- VAV2 (vav guanine nucleotide exchange factor 2)
- AHNAK2 (AHNAK nucleoprotein 2)
- OSBPL3 (oxysterol binding protein like 3)
- ZFP28 (ZFP28 zinc finger protein)
- ZNF391 (zinc finger protein 391)
- CMTM4 (CKLF like MARVEL transmembrane domain containing 4)
- TRMT9B (tRNA methyltransferase 9B (putative))
- PLPBP (pyridoxal phosphate binding protein)
- PHF19 (PHD finger protein 19)
- SERBP1 (SERPINE1 mRNA binding protein 1)
- KLHL15 (kelch like family member 15)
- PPM1A (protein phosphatase, Mg2+/Mn2+ dependent 1A)
- CHMP4B (charged multivesicular body protein 4B)
- CDADC1 (cytidine and dCMP deaminase domain containing 1)
- TTLL5 (tubulin tyrosine ligase like 5)
- RAB3IP (RAB3A interacting protein)
- USP15 (ubiquitin specific peptidase 15)
- FZD9 (frizzled class receptor 9)
- AGO4 (argonaute RISC component 4)
- CCDC80 (coiled-coil domain containing 80)
- ARMC12 (armadillo repeat containing 12)
- KRT33B (keratin 33B)
- CAPZA2 (capping actin protein of muscle Z-line subunit alpha 2)
- MAP3K7 (mitogen-activated protein kinase kinase kinase 7)
- MTMR3 (myotubularin related protein 3)
- PAFAH1B2 (platelet activating factor acetylhydrolase 1b catalytic subunit 2)
- TUBB2A (tubulin beta 2A class IIa)
- ZBTB16 (zinc finger and BTB domain containing 16)
- UBE2H (ubiquitin conjugating enzyme E2 H)
- XKR7 (XK related 7)
- BAG4 (BAG cochaperone 4)
- NCKAP1 (NCK associated protein 1)
- SCAMP4 (secretory carrier membrane protein 4)
- TGFBR3 (transforming growth factor beta receptor 3)
- THRAP3 (thyroid hormone receptor associated protein 3)
- HNRNPA2B1 (heterogeneous nuclear ribonucleoprotein A2/B1)
- CBX2 (chromobox 2)
- GNG12 (G protein subunit gamma 12)
- SMDT1 (single-pass membrane protein with aspartate rich tail 1)
- RIF1 (replication timing regulatory factor 1)

Weak evidence from PAR-CLIP, PMID 21572407 (97):
AMOT, ANAPC13, AP5Z1, APP, ATP5MC3, B3GNT2, BAZ2A, BTN3A3, C11orf24, CA8, CACUL1, CANX, CCDC83, CCND2, CD2AP, CDC42SE2, CLIP4, CLSPN, CNKSR3, CREBL2, CRK, CRKL, CTDSPL, CYP26B1, DECR1,
DNAJC10, EPM2AIP1, EXT1, FAM229B, FBXL20, FCF1, FKBP1A, FYRD1, GABPA, GALNT1, GNAT1, GOSR1, GPR27, GRB2, GSG1, H2BC21, HCFC2, HIGD1A, HOXA10, HOXC8, ITGA2, KANK1, KPNA1, LRRFIP2, LURAP1L,
MAP4K2, MBD4, MKX, MTHFR, OSCAR, PAG1, PAK2, PDCD1, PHLPP2, PLEKHA1, PLPP3, PNRC2, POLDIP3, PPP2R5C, PRDM4, PRKAA1, PRSS21, PTPRD, RAB23, RACGAP1, RALGAPB, RECK, RPL14, RTN4, RUNX1T1,
SALL1, SLC29A1, SSU72, SZRD1, TAF13, TAOK1, TARBP2, TM7SF3, TMEM161B, TPM3, UGT2B4, USP48, YIPF6, YRDC, YWHAQ, ZBTB10, ZDHHC16, ZNF267, ZNF275, ZNF449, ZNF585B, ZNF704

Weak evidence from PAR-CLIP, PMID 22012620 (2):
- EFNB2 (ephrin B2)
- SNTB2 (syntrophin beta 2)

Weak evidence from PAR-CLIP, PMID 22100165 (6):
ASCC1 DMRT2 LUC7L3 SIDT2 TLL1 ZNRF3

Weak evidence from PAR-CLIP, PMID 22291592 (2):
- CD180 (CD180 molecule)
- MATCAP2 (microtubule associated tyrosine carboxypeptidase 2)

Weak evidence from PAR-CLIP, PMID 23446348 (51):
AKR1B10, ASGR2, ATAD5, AXIN2, C1orf21, CASK, CBX6, CCNE2, CDK1, CHIC1, CRIM1, DMPK, DYNLL2, ELK4, EN2, FLCN, GABARAPL1, GPR180, HAUS3, HNRNPDL, JARID2, LAMP2, LUZP1, MSL1, NNT,
PAGR1, PHKA1, PI4K2B, PIK3R1, PIM1, PLRG1, POM121C, PPIG, RAMAC, RARB, RCAN3, RIMS3, SBNO1, SESTD1, SNX16, SRSF1, TMEM100, TMEM245, TRIM35, USP42, YTHDC1, ZBTB34, ZFHX4, ZNF620, ZNF691,
ZNRF2

Weak evidence from PAR-CLIP, PMID 23592263 (59):
SEC24A, RNF168, DOCK11, C1orf226, TOB2, UBE2V1, TM4SF1, SOCS5, PHYHIP, RBPJ, ATXN7L3B, FGFR4, NAPG, ABL2, TPM2, ZNF460, PEDS1-UBE2V1, ALDH3B1, AVL9, PNPLA6, AMOTL1, ABHD2, CASKIN1, HEYL, AGO2,
VSIR, ABCC6, PRKAR2A, DYRK3, HDGF, NAA25, PISD, EFTUD2, GNAL, CPSF7, STK38, IPPK, PEDS1, NR6A1, ACTR3B, CSNK1E, FURIN, ZNF367, SLC39A9, LAMC1, EIF1AX, IVNS1ABP, RUBCN, AKT3, BZW1,
HOXA3, PDE4D, CARD10, REL, TSC22D2, TFAP2A, CHAC1, NFIC, SH3BP4

Weak evidence from PAR-CLIP, PMID 23708386 (2):
ZNRF1 RASSF2

Weak evidence from PAR-CLIP, PMID 24398324 (22):
CEP55, DDX3X, DNAJA1, FZD6, HSPA4L, HSPE1-MOB4, L2HGDH, LRIG2, MOB4, ODF2L, ORC4, PABIR2, PRICKLE2, RBBP6, RPRD2, SNRPB2, SREK1, SYPL1, USP53, VPS4A, ZCCHC3, ZMAT3

Weak evidence from PAR-CLIP, PMID 26701625 (20):
AP2B1, AURKAIP1, BCL2L12, CLU, CLUH, DENND6A, DIAPH1, FBXL18, GATAD2A, HSPA8, KMT2D, MAP2K3, PLEKHB2, POLR2E, PPP6R3, RPRD1B, RUSF1, SEC61A1, SNCG, WDR13

Weak evidence from PAR-CLIP, PMID 27292025 (7):
- VOPP1 (VOPP1 WW domain binding protein)
- RFK (riboflavin kinase)
- CD274 (CD274 molecule)
- CARM1 (coactivator associated arginine methyltransferase 1)
- TXNIP (thioredoxin interacting protein)
- JPT2 (Jupiter microtubule associated homolog 2)
- EPCIP (exosomal polycystin 1 interacting protein)
